One subsystem of rhto, a genome-scale metabolic model of Rhodotorula toruloides: 52 reactions and 36 genes.

1. 2,3-diketo-5-methylthio-1-phosphopentane degradation reaction, EC 1.13.11.54, 3.1.3.77
   5-(methylsulfanyl)-2,3-dioxopentyl phosphate + 3 H2O → 4-methylthio-2-oxobutanoate + formate + 6 H+ + phosphate  (cytoplasm)
   Genes: RHTO_05673
   Note: Identified from homology, manual curation

2. 2-oxo-4-methyl-3-carboxypentanoate decarboxylation, EC 2.6.1.42
   (2S)-2-isopropyl-3-oxosuccinate + H+ → 4-methyl-2-oxopentanoate + CO2  (cytoplasm)
   Genes: RHTO_05760 or RHTO_08045
   Note: Included by getModelFromHomology

3. leucine transaminase, EC 2.6.1.42
   2-oxoglutarate + L-leucine ⇌ 4-methyl-2-oxopentanoate + L-glutamate  (cytoplasm)
   Genes: RHTO_05760 or RHTO_08045
   Note: Included by getModelFromHomology

4. 2-aminoadipate transaminase, EC 2.6.1.39, 2.6.1.57, 2.6.1.7
   2-oxoadipic acid + L-glutamate ⇌ 2-oxoglutarate + L-2-aminoadipate  (cytoplasm)
   Genes: RHTO_07353
   Note: Included by getModelFromHomology

5. aspartate transaminase, EC 2.6.1.1
   2-oxoglutarate + L-aspartate ⇌ L-glutamate + oxaloacetate  (cytoplasm)
   Genes: RHTO_00425 or RHTO_01027
   Note: Included by getModelFromHomology

6. gamma-glutamylcysteine synthetase, EC 6.3.2.2
   ATP + L-cysteine + L-glutamate → ADP + H+ + L-gamma-glutamyl-L-cysteine + phosphate  (cytoplasm)
   Genes: RHTO_06095
   Note: Included by getModelFromHomology

7. glutathione synthetase, EC 6.3.2.3
   ATP + L-gamma-glutamyl-L-cysteine + L-glycine → ADP + glutathione + H+ + phosphate  (cytoplasm)
   Genes: RHTO_07794
   Note: Included by getModelFromHomology

8. isoleucine transaminase, EC 2.6.1.42
   2-oxoglutarate + L-isoleucine ⇌ (S)-3-methyl-2-oxopentanoate + L-glutamate  (cytoplasm)
   Genes: RHTO_05760 or RHTO_08045
   Note: Included by getModelFromHomology

9. phenylalanine transaminase, EC 2.6.1.39, 2.6.1.57
   2-oxoglutarate + L-phenylalanine ⇌ keto-phenylpyruvate + L-glutamate  (cytoplasm)
   Genes: RHTO_00143 or RHTO_01136 or RHTO_07034
   Note: Identified by MENECO to produce biomass components

10. tyrosine transaminase, EC 2.6.1.39, 2.6.1.57
   3-(4-hydroxyphenyl)pyruvate + L-glutamate ⇌ 2-oxoglutarate + L-tyrosine  (cytoplasm)
   Genes: RHTO_00143 or RHTO_01136 or RHTO_07034
   Note: Identified by MENECO to produce biomass components

11. L-erythro-4-hydroxyglutamate:2-oxoglutarate aminotransferase, EC 2.6.1.1
   2-oxoglutarate + erythro-4-hydroxy-L-glutamic acid → 4-hydroxy-2-oxoglutarate + L-glutamate  (cytoplasm)
   Genes: RHTO_00425 or RHTO_01027
   Note: Included by getModelFromHomology

12. valine transaminase, EC 2.6.1.42
   2-oxoglutarate + L-valine ⇌ 3-methyl-2-oxobutanoate + L-glutamate  (cytoplasm)
   Genes: RHTO_05760 or RHTO_08045
   Note: Included by getModelFromHomology

13. tryptophan transaminase, EC 2.6.1.39, 2.6.1.57
   2-oxoglutarate + L-tryptophan → indole-3-pyruvate + L-glutamate  (cytoplasm)
   Genes: RHTO_00143 or RHTO_01136 or RHTO_07034
   Note: Identified by MENECO to produce biomass components

14. malate dehydrogenase, cytoplasmic, EC 1.1.1.37
   (S)-malate + NAD ⇌ H+ + NADH + oxaloacetate  (cytoplasm)
   Genes: RHTO_03745 or RHTO_04363
   Note: Included by getModelFromHomology

15. 2-oxo-4-methyl-3-carboxypentanoate decarboxylation, EC 2.6.1.42
   (2S)-2-isopropyl-3-oxosuccinate + H+ → 4-methyl-2-oxopentanoate + CO2  (mitochondrion)
   Genes: RHTO_05760 or RHTO_08045
   Note: Included by getModelFromHomology

16. leucine transaminase, EC 2.6.1.42
   2-oxoglutarate + L-leucine ⇌ 4-methyl-2-oxopentanoate + L-glutamate  (mitochondrion)
   Genes: RHTO_05760 or RHTO_08045
   Note: Included by getModelFromHomology

17. aspartate transaminase, EC 2.6.1.1
   L-glutamate + oxaloacetate → 2-oxoglutarate + L-aspartate  (mitochondrion)
   Genes: RHTO_01027
   Note: Included by getModelFromHomology

18. isoleucine transaminase, EC 2.6.1.42
   2-oxoglutarate + L-isoleucine ⇌ (S)-3-methyl-2-oxopentanoate + L-glutamate  (mitochondrion)
   Genes: RHTO_05760 or RHTO_08045
   Note: Included by getModelFromHomology

19. valine transaminase, mitochondiral, EC 2.6.1.42
   2-oxoglutarate + L-valine ⇌ 3-methyl-2-oxobutanoate + L-glutamate  (mitochondrion)
   Genes: RHTO_05760 or RHTO_08045
   Note: Included by getModelFromHomology

20. L-erythro-4-hydroxyglutamate:2-oxoglutarate aminotransferase, EC 2.6.1.1
   2-oxoglutarate + erythro-4-hydroxy-L-glutamic acid → 4-hydroxy-2-oxoglutarate + L-glutamate  (mitochondrion)
   Genes: RHTO_01027
   Note: Included by getModelFromHomology

21. aspartate kinase, EC 2.7.2.4
   ATP + L-aspartate → 4-phospho-L-aspartate + ADP  (cytoplasm)
   Genes: RHTO_08097
   Note: Included by getModelFromHomology

22. aspartate-semialdehyde dehydrogenase, EC 1.2.1.11
   4-phospho-L-aspartate + H+ + NADPH → L-aspartate 4-semialdehyde + NADP(+) + phosphate  (cytoplasm)
   Genes: RHTO_06811
   Note: Included by getModelFromHomology

23. homoserine dehydrogenase (NADH), EC 1.1.1.3
   H+ + L-aspartate 4-semialdehyde + NADH → L-homoserine + NAD  (cytoplasm)
   Genes: RHTO_05602 or RHTO_05802
   Note: Included by getModelFromHomology

24. homoserine O-trans-acetylase, EC 2.3.1.31
   acetyl-CoA + L-homoserine → CoA + O-acetyl-L-homoserine  (cytoplasm)
   Genes: RHTO_02871 or RHTO_04917
   Note: Included by getModelFromHomology

25. cystathionine gamma-synthase, EC 2.5.1.48
   L-cysteine + O-acetyl-L-homoserine → acetate + H+ + L-cystathionine  (cytoplasm)
   Genes: RHTO_00815
   Note: Included by getModelFromHomology

26. cystathionine b-lyase, EC 4.4.1.8
   H2O + L-cystathionine → ammonium + L-homocysteine + pyruvate  (cytoplasm)
   Genes: RHTO_02122
   Note: Included by getModelFromHomology

27. 5-methyltetrahydropteroyltriglutamate-homocysteine S-methyltransferase, EC 2.1.1.14
   5-methyltetrahydropteroyltri-L-glutamic acid + L-homocysteine → L-methionine + tetrahydropteroyltri-L-glutamic acid  (cytoplasm)
   Genes: RHTO_07691
   Note: Included by getModelFromHomology

28. methionine adenosyltransferase, EC 2.5.1.6
   ATP + H2O + L-methionine → diphosphate + phosphate + S-adenosyl-L-methionine  (cytoplasm)
   Genes: RHTO_07080
   Note: Included by getModelFromHomology

29. adenosylmethionine decarboxylase, EC 4.1.1.50
   H+ + S-adenosyl-L-methionine → CO2 + S-adenosylmethioninamine  (cytoplasm)
   Genes: RHTO_05506
   Note: Included by getModelFromHomology

30. spermidine synthase, EC 2.5.1.16
   putrescine + S-adenosylmethioninamine → 5'-S-methyl-5'-thioadenosine + H+ + spermidine  (cytoplasm)
   Genes: RHTO_04540
   Note: Included by getModelFromHomology

31. 5'-methylthioadenosine phosphorylase, EC 2.4.2.28
   5'-S-methyl-5'-thioadenosine + phosphate → adenine + S-methyl-5-thio-alpha-D-ribose 1-phosphate  (cytoplasm)
   Genes: RHTO_05934
   Note: Included by getModelFromHomology

32. spermine synthase, EC 2.5.1.22
   S-adenosylmethioninamine + spermidine → 5'-S-methyl-5'-thioadenosine + H+ + spermine  (cytoplasm)
   Genes: RHTO_04540
   Note: Included by getModelFromHomology

33. homocysteine S-methyltransferase, EC 2.1.1.10
   L-homocysteine + S-adenosyl-L-methionine → H+ + L-methionine + S-adenosyl-L-homocysteine  (cytoplasm)
   Genes: RHTO_00071
   Note: Included by getModelFromHomology

34. adenosylhomocysteinase, EC 3.3.1.1
   H2O + S-adenosyl-L-homocysteine → adenosine + L-homocysteine  (cytoplasm)
   Genes: RHTO_01695
   Note: Included by getModelFromHomology

35. cystathionine beta-synthase, EC 4.2.1.22
   L-homocysteine + L-serine → H2O + L-cystathionine  (cytoplasm)
   Genes: RHTO_00024
   Note: Included by getModelFromHomology

36. cystathionine g-lyase, EC 4.4.1.1
   H2O + L-cystathionine → 2-oxobutanoate + ammonium + L-cysteine  (cytoplasm)
   Genes: RHTO_01498 or RHTO_02122
   Note: Included by getModelFromHomology

37. O-succinylhomoserine lyase (L-cysteine), EC 4.4.1.1
   L-cysteine + O-succinyl-L-homoserine ⇌ H+ + L-cystathionine + succinate  (cytoplasm)
   Genes: RHTO_00815 or RHTO_01498 or RHTO_02122
   Note: Included by getModelFromHomology

38. methionine synthase, EC 2.1.1.14
   5-methyltetrahydrofolate + L-homocysteine → H+ + L-methionine + THF  (cytoplasm)
   Genes: RHTO_07691
   Note: Included by getModelFromHomology

39. O-acetylhomoserine (thiol)-lyase, EC 2.5.1.47, 2.5.1.49
   methanethiol + O-acetyl-L-homoserine → acetate + H+ + L-methionine  (cytoplasm)
   Genes: RHTO_02616
   Note: Included by getModelFromHomology

40. O-acetylhomoserine (thiol)-lyase, EC 2.5.1.47, 2.5.1.49
   hydrogen sulfide + O-acetyl-L-homoserine → acetate + H+ + L-homocysteine  (cytoplasm)
   Genes: RHTO_02616
   Note: Included by getModelFromHomology

41. homoserine dehydrogenase (NADP), EC 1.1.1.3
   H+ + L-aspartate 4-semialdehyde + NADPH → L-homoserine + NADP(+)  (cytoplasm)
   Genes: RHTO_05602 or RHTO_05802
   Note: Included by getModelFromHomology

42. cysteine synthase, EC 2.5.1.47, 2.5.1.49
   hydrogen sulfide + O-acetyl-L-serine → acetate + H+ + L-cysteine  (cytoplasm)
   Genes: RHTO_02616
   Note: Included by getModelFromHomology

43. L-serine deaminase, EC 4.3.1.17, 4.3.1.19
   L-serine → ammonium + pyruvate  (cytoplasm)
   Genes: RHTO_04169
   Note: Included by getModelFromHomology

44. L-threonine deaminase, EC 4.3.1.17, 4.3.1.19
   L-threonine → 2-oxobutanoate + ammonium  (cytoplasm)
   Genes: RHTO_04169
   Note: Included by getModelFromHomology

45. malate dehydrogenase, EC 1.1.1.37
   (S)-malate + NAD ⇌ H+ + NADH + oxaloacetate  (mitochondrion)
   Genes: RHTO_03745 or RHTO_04363
   Note: Included by getModelFromHomology

46. malate dehydrogenase, peroxisomal, EC 1.1.1.37
   (S)-malate + NAD ⇌ H+ + NADH + oxaloacetate  (peroxisome)
   Genes: RHTO_03745 or RHTO_04363
   Note: Included by getModelFromHomology

47. aspartate transaminase, EC 2.6.1.1
   2-oxoglutarate + L-aspartate ⇌ L-glutamate + oxaloacetate  (peroxisome)
   Genes: RHTO_00425 or RHTO_01027
   Note: Included by getModelFromHomology

48. tyrosine transaminase, EC 2.6.1.1
   3-(4-hydroxyphenyl)pyruvate + L-glutamate → 2-oxoglutarate + L-tyrosine  (peroxisome)
   Genes: RHTO_00425 or RHTO_01027
   Note: Included by getModelFromHomology

49. L-erythro-4-hydroxyglutamate:2-oxoglutarate aminotransferase, EC 2.6.1.1
   2-oxoglutarate + erythro-4-hydroxy-L-glutamic acid → 4-hydroxy-2-oxoglutarate + L-glutamate  (peroxisome)
   Genes: RHTO_00425 or RHTO_01027
   Note: Included by getModelFromHomology

50. purine-nucleoside phosphorylase, EC 2.4.2.1, 2.4.2.28, 3.2.2.3
   nicotinamide ribose + phosphate → alpha-D-ribose 1-phosphate(2-) + H+ + nicotinamide  (cytoplasm)
   Genes: RHTO_04784 and RHTO_05934 and RHTO_05997
   Note: Identified from homology to Yarrowia lipolytica

51. O-succinylhomoserine lyase (elimination), EC 2.5.1.48
   O-succinyl-L-homoserine → 2-oxobutanoate + ammonium + succinate  (cytoplasm)
   Genes: RHTO_00815 or RHTO_05589 or RHTO_05605
   Note: Included by getModelFromHomology

52. L-Serine hydro-lyase, EC 4.3.1.17
   L-serine → dehydroalanine + H2O  (cytoplasm)
   Genes: RHTO_04169
   Note: Included by getModelFromHomology

Subsystem: Cysteine and methionine metabolism